Candidate Homo sapiens genes, from OCR of the figure and alias matching: LRP1, IDE, APP, BDNF, CAT, TNF, ACHE

Caption: A schematic diagram illustrating the pathobiology of degenerative brain disorders and post-ischemic/traumatic consequences showing point of action of black cumin and TQ. The neuroprotective mechanisms of black cumin and TQ involve (1) attenuation of inflammatory response via inhibition of NF-κB signaling; (2) inhibition of COX-2 activity; (3) induction of antioxidant defense system via activation of Nrf2/ARE pathway; (4) cross-talk between Nrf2 and NF-κB; and (5) attenuation of oxidative stress in activated microglia; (6) protection against neuroinflammation by inhibiting NF-κB signaling; (7) priming of antioxidant defense system by activating Nrf2/ARE pathway; (8) prevention of apoptosis via downregulating pro-apoptotic JNK/Erk pathway; (9) activation of BDNF-dependent pro-survival pathway via inducing PI3K/Akt signaling; and (10) induction of mitophagy in neuron; (11) attenuation of I/R-injury via preventing excitotoxic depolarization in presynaptic terminal of neuron; (12) anticholinesterase activity; (13) anti-amyloidogenesis via blocking β-secretase activity; and (14) Aβ-clearance by upregulating IDE, LRP1, and RAGE. TLR, toll-like receptor; LPS, lipopolysaccharide; NF-κB (p50-p65), nuclear factor kappa-light-chain-enhancer of activated B cells; Nrf2, nuclear factor erythroid 2-related factor 2; ARE, antioxidant response element; IkB, inhibitor of NF-κB; IKK, IκB kinase; Keap1, Kelch-like ECH-associated protein 1; COX2, cyclooxygenase 2; iNOS, inducible isoform of Nitric oxide synthase; ROS, reactive oxygen species; HO-1, heme oxygenase-1; NQO-1, NAD(P)H quinone oxidoreductase 1; PGE2, prostaglandin E2; NO, nitric oxide; IL-1β, interleukin-1β; IL1R, interleukin-1 receptor; APP, amyloid precursor protein; LRP1; Low-density lipoprotein receptor-related protein 1; IDE, insulin-degrading enzyme; RAGE, Receptor for advanced glycation end-products; JNK, c-Jun N-terminal kinases; GluN2B, N-methyl D-aspartate receptor subtype 2B; GFR, growth factor receptor; PI3K, phosphoinositide 3-kinases; Akt, protein kinase B; CREB, cAMP-response element binding protein; BDNF, Brain-derived neurotrophic factor; Drp1; dynamin-related protein-1; AChE, acetylcholinesterase; Ach, acetylcholine; ψ, mitochondrial membrane potential. This image is modified from [].
Paper: Black Cumin (Nigella sativa L.): A Comprehensive Review on Phytochemistry, Health Benefits, Molecular Pharmacology, and Safety. Md. Abdul Hannan, et al. Nutrients. 2021 Jun;13(6):1784. PMC8225153, F3
Pathway figure: Black Cumin (Nigella sativa L.): A Comprehensive Review on Phytochemistry, Health Benefits, Molecular Pharmacology, and Safety
